Reaction: formaldehyde + acetate + NADP(+) + H2O = hydroxyacetone + O2 + NADPH
Mass and charge balanced.
Compounds:
- formaldehyde (MNXM1364673; chebi:16842), CH2O, charge 0, SMILES [H]C([H])=O
- acetate (MNXM26; chebi:30089), C2H3O2, charge -1, SMILES CC(=O)[O-]
- NADP(+) (MNXM5; chebi:58349), C21H25N7O17P3, charge -3, SMILES NC(=O)C1=CC=C[N+]([C@@H]2O[C@H](COP(=O)([O-])OP(=O)([O-])OC[C@H]3O[C@@H](N4C=NC5=C4N=CN=C5N)[C@H](OP(=O)([O-])[O-])[C@@H]3O)[C@@H](O)[C@H]2O)=C1
- H2O (WATER; mnx:WATER), H2O, charge 0, SMILES [H]O[H]
- hydroxyacetone (MNXM1744; chebi:27957), C3H6O2, charge 0, SMILES CC(=O)CO
- O2 (MNXM735438; chebi:15379), O2, charge 0, SMILES O=O
- NADPH (MNXM738702; chebi:57783), C21H26N7O17P3, charge -4, SMILES NC(=O)C1=CN([C@@H]2O[C@H](COP(=O)([O-])OP(=O)([O-])OC[C@H]3O[C@@H](N4C=NC5=C4N=CN=C5N)[C@H](OP(=O)([O-])[O-])[C@@H]3O)[C@@H](O)[C@H]2O)C=CC1

The same reaction in each source database:
- MetaCyc: hydroxyacetone + dioxygen + NADPH => acetate + formaldehyde + H2O + NADP+
- ModelSEED: NADPH + O2 + Acetol = H2O + NADP + Acetate + Formaldehyde

Names: acetol monooxygenase; RXN-8633.c; rxn1371_p
EC numbers: 1.14.13.M34
Source identifiers: MetaCyc RXN-8633, ModelSEED rxn25048, ModelSEED rxn33000
MetaNetX MNXR122409
